Pathway figure: Proposed involvement of FGF9/FGFR2 signalling in human fetal gonad development
Paper: Dysregulation of FGFR signalling by a selective inhibitor reduces germ cell survival in human fetal gonads of both sexes and alters the somatic niche in fetal testes. K Harpelunde Poulsen, et al. Hum Reprod. 2019 Nov;34(11):2228-2243. PMC6994936, F8
Candidate Homo sapiens genes, from OCR of the figure and alias matching: SRY, SOX9, WNT4, FGF9, FGFR2

Caption: Proposed involvement of FGF9/FGFR2 signalling in human fetal gonad development. A model illustrating the interaction between key factors involved in early gonad development. SRY upregulates SOX9 in Sertoli cells of the developing testes resulting in the self-promoting expression of SOX9, which is followed by expression of additional testis-promoting factors, including FGF9. FGF9 signals through FGFR2 to inhibit the pro-ovarian factor WNT4 (and the RSPO1/β-catenin pathway). The present study confirmed the FGF9-mediated inhibition of meiotic entry in female germ cells previously demonstrated in human fetal ovaries (). Additionally, this study suggests the involvement of FGF9/FGFR2 in the expression of SOX9 in human fetal testes. Finally, the present study suggests involvement of FGF9/FGFR2 signalling in supporting germ cell survival in both sexes.1 Reviewed in .
